Organism: Homo sapiens

Receptors in cell-cell communication lists:
- CD53 (Leukocyte surface antigen CD53): listed by Cellinker (via LIANA)
- CD82 (CD82 antigen): listed by Cellinker (via LIANA)

Ligand: MS4A1
Protein name: B-lymphocyte antigen CD20